MNXR169534: N-terminal methionine N(alpha)-acetyltransferase NatF

Reaction: N-terminal L-methionyl-[transmembrane protein] + acetyl-CoA = N-terminal N(alpha)-acetyl-L-methionyl-[transmembrane protein] + CoA
Not balanced or not checked.
EC numbers: 2.3.1.259 (N-terminal methionine N(alpha)-acetyltransferase NatF)

The same reaction in each source database:
- Rhea 50604: N-terminal L-methionyl-[transmembrane protein] + acetyl-CoA = N-terminal N(alpha)-acetyl-L-methionyl-[transmembrane protein] + CoA + H(+)
